Transport of connexons to the plasma membrane

Organism: Homo sapiens
Source: Reactome R-HSA-190872

Part of: Gap junction assembly
Child pathways:
- Microtubule-dependent trafficking of connexons from Golgi to the plasma membrane

Following connexon oligomerization, the hemichannels must be transported to the plasma membrane. This has been shown to occur in transport vesicles called "cargo containers". Most of post-Golgi cargo containers have a diameter of of 50- 200 nm (Lauf et al., 2002). Recently direct transport of connexins to GJ assembly sides has been described (Shaw et al., 2007). Besides microtuble-dependent trafficking, a microtubule-independent delivery pathway may exist as concluded from studies using the secretory transport inhibitor, Brefeldin A (Musil and Goodenough 1993; De Sousa et al. 1993; Laird et al. 1995).
References, PMID: 8404537, 7691412, 17289573, 8522583, 12149451

Steps:

Step 1: Microtubule-independent trafficking of connexons to the plasma membrane
Connexons may also traffic using a microtubule-independent mechanism. A few studies suggest that rough ER membranes can directly transfer connexons to the plasma membrane (Martin et al. 2001; Bloom and Goldstein 1998). Other cytoskeletal components, such as actin filaments, might be involved in the delivery of connexons to gap junction plaques (Thomas et al. 2001; Gilleron et al. 2006).
Connexin 26 Connexon [endoplasmic reticulum-Golgi intermediate compartment] => Connexon 26 [plasma membrane]
Where:
  Connexin 26 Connexon = complex of 6 GJB2
  Connexon 26 = complex of 6 GJB2
References, PMID: 16823880, 12064594, 9508761, 11719551
Follows, from another pathway: Connexin oligomerization in ER-Golgi-Intermediate Compartment (in Oligomerization of connexins into connexons)

Genes (sub-pathways included) (2): GJA1, GJB2